Methomyl
Caenorhabditis elegans, Comparative Toxicogenomics Database, MeSH D008724

Effects on cell and tissue processes:
- [Methomyl affects acetylcholine metabolic process] which results in increased abundance of Acetylcholine (PMID 33508380)
- [Methomyl affects locomotion involved in locomotory behavior] which results in increased backward locomotion (PMID 33508380)
- Methomyl results in increased backward locomotion (PMID 33508380)
- Methomyl affects dopamine metabolic process, in Body Regions (PMID 33508380)
- [Methomyl affects dopamine metabolic process] which results in decreased abundance of Dopamine, in Body Regions (PMID 33508380)
- [Methomyl affects locomotion involved in locomotory behavior] which results in decreased forward locomotion (PMID 33508380)
- Methomyl results in decreased forward locomotion (PMID 33508380)
- Methomyl affects locomotion involved in locomotory behavior (PMID 33508380)
- Methomyl results in decreased multicellular organism growth, in Body Regions (PMID 33508380)
